# purine nucleosidase
KEGG ortholog K01239
EC: 3.2.2.1

Reactions catalysed:
* Adenosine + H2O <=> Adenine + D-Ribose (R01245)
* Guanosine + H2O <=> Guanine + D-Ribose (R01677)
* Inosine + H2O <=> Hypoxanthine + D-Ribose (R01770)
* Xanthosine + H2O <=> Xanthine + D-Ribose (R02143)

Pathways:
* Purine metabolism (map00230)
* Metabolic pathways (map01100)
* Biosynthesis of secondary metabolites (map01110)
* Nucleotide metabolism (map01232)

Functional classification:
* Enzymes > 3. Hydrolases > 3.2  Glycosylases > 3.2.2  Hydrolysing N-glycosyl compounds > 3.2.2.1  purine nucleosidase

Genes in model organisms:
* Mycobacterium tuberculosis H37Rv: iunH

Cross-references:
* COG: COG1957
* GO: 0008477

References:
* Parkin DW. Purine-specific nucleoside N-ribohydrolase from Trypanosoma brucei brucei. Purification, specificity, and kinetic mechanism. J Biol Chem 271:21713-9 (1996) PMID:8702965
* Versees W et al. Structure and function of a novel purine specific nucleoside hydrolase from Trypanosoma vivax. J Mol Biol 307:1363-79 (2001) doi:10.1006/jmbi.2001.4548
* Ogawa J et al. Purification, characterization, and gene cloning of purine nucleosidase from Ochrobactrum anthropi. Appl Environ Microbiol 67:1783-7 (2001) doi:10.1128/AEM.67.4.1783-1787.2001
* Liang L et al. The role of a purine-specific nucleoside hydrolase in spore germination of Bacillus thuringiensis. Microbiology (Reading) 154:1333-1340 (2008) doi:10.1099/mic.0.2007/014399-0
